thiazole component of thiamine diphosphate biosynthesis I

Organisms with evidence: Bacillus subtilis subsp. subtilis str. 168, Escherichia coli str. K-12 substr. MG1655, Croton stellatopilosus, Arabidopsis thaliana
Source: MetaCyc

Reactions in order:
1. L-cysteine + a [ThiI sulfur-carrier protein]-L-cysteine => L-alanine + a [ThiI sulfur-carrier protein]-S-sulfanyl-L-cysteine (EC 2.8.1.7; RXN-9787)
   enzyme: cysteine:[ThiI sulfur-carrier protein]-L-cysteine sulfurtransferase desulfurase, gene not recorded
2. a ThiS sulfur-carrier protein + ATP + H+ => a carboxy-adenylated-[ThiS sulfur-carrier protein] + diphosphate (EC 2.7.7.73; RXN-9789)
   enzyme: [sulfur-carrier protein ThiS] adenylyltransferase [Bacillus subtilis], encoded by thiF (BSU11700)
   enzyme: ThiS adenylyltransferase [Escherichia coli], encoded by thiF (b3992); cofactors: Mg2+; located in cytosol
3. a [ThiI sulfur-carrier protein]-S-sulfanyl-L-cysteine + a carboxy-adenylated-[ThiS sulfur-carrier protein] + 2 reduced ferredoxin [iron-sulfur] cluster => a thiocarboxylated-[ThiS sulfur-carrier protein] + a [ThiI sulfur-carrier protein]-L-cysteine + AMP + 2 oxidized ferredoxin [iron-sulfur] cluster (EC 2.8.1.-; RXN-9788)
   enzyme: adenylate:persulfide transferase [Escherichia coli], encoded by thiF (b3992); located in cytosol
   enzyme: carboxy-adenylated-[ThiS sulfur-carrier-protein] sulfurtransferase [Escherichia coli], encoded by thiI (b0423); located in cytosol
   follows step 1
4. S-adenosyl-L-methionine + L-tyrosine + NADPH => 2-iminoacetate + 4-methylphenol + 5'-deoxyadenosine + L-methionine + NADP+ + H+ (EC 4.1.99.19; RXN-11319)
   enzyme: 2-iminoacetate synthase [Escherichia coli], encoded by thiH (b3990); inhibited by glyoxylate; located in cytosol
5. H+ + pyruvate + D-glyceraldehyde 3-phosphate => 1-deoxy-D-xylulose 5-phosphate + CO2 (EC 2.2.1.7; DXS-RXN)
   enzyme: 1-deoxy-D-xylulose-5-phosphate synthase [Croton stellatopilosus], encoded by dxs (A7BKB8)
   enzyme: 1-deoxyxylulose-5-phosphate synthase [Bacillus subtilis], encoded by dxs (BSU24270)
   enzyme: 1-deoxy-D-xylulose-5-phosphate synthase [Escherichia coli], encoded by dxs (b0420); cofactors: thiamine diphosphate; inhibited by fluoropyruvate (competitive), methyl-acetylphosphonate (competitive); located in cytosol
   enzyme: 1-deoxy-D-xylulose 5-phosphate synthase [Arabidopsis thaliana], encoded by CLA1 (At4g15560)
6. 1-deoxy-D-xylulose 5-phosphate + 2-iminoacetate + a thiocarboxylated-[ThiS sulfur-carrier protein] => 2-[(2R,5Z)-2-carboxy-4-methylthiazol-5(2H)-ylidene]ethyl phosphate + 2 H2O + a ThiS sulfur-carrier protein (EC 2.8.1.10; THIAZOLSYN2-RXN)
   enzyme: 1-deoxy-D-xylulose 5-phosphate:thiol sulfurtransferase [Escherichia coli], encoded by thiG (b3991); located in cytosol
   enzyme: thiazole synthase [Bacillus subtilis], encoded by thiG (BSU11690); located in cytosol
   follows step 3, 4

Genes (6): thiF, thiI, thiH, dxs, CLA1, thiG

Identifier: PWY-6892
Synonyms: (R; Z)-2-(2-carboxy-4-methylthiazol-5(2H)-ylidene)ethyl phosphate biosynthesis
Pathway class: Thiazole Biosynthesis
Part of: superpathway of thiamine diphosphate biosynthesis I
Linked pathways: 2-[(2R,5Z)-2-carboxy-4-methylthiazol-5(2H)-ylidene]ethyl phosphate -> thiamine diphosphate biosynthesis I (E. coli); 5-amino-1-(5-phospho-β-D-ribosyl)imidazole -> 5-Aminoimidazole Ribonucleotide Biosynthesis; L-tyrosine -> L-tyrosine biosynthesis I
Expected taxonomic range: Bacteria
